Category: tafa chemokine like
Organism: Homo sapiens
Source: HGNC, functional category of intercellular communication
Parent category: ligand

Members (5):
1. TAFA1, TAFA2, TAFA3, TAFA4, TAFA5